Category: Collagen
Organism: Homo sapiens
Source: UniProt keyword, keyword

Members (84):
- ADIPOQ, C1QA, C1QB, C1QC, C1QL1, C1QL2, C1QL3, C1QL4, C1QTNF1, C1QTNF2, C1QTNF3, C1QTNF5, C1QTNF6, C1QTNF7, C1QTNF8, C1QTNF9, C1QTNF9B, CCBE1, COL10A1, COL11A1, COL11A2, COL12A1, COL13A1, COL14A1, COL15A1, COL16A1, COL17A1, COL18A1, COL19A1, COL1A1, COL1A2, COL20A1, COL21A1, COL22A1, COL23A1, COL24A1, COL25A1, COL26A1, COL27A1, COL28A1, COL2A1, COL3A1, COL4A1, COL4A2, COL4A3, COL4A4, COL4A5, COL4A6, COL5A1, COL5A2
- COL5A3, COL6A1, COL6A2, COL6A3, COL6A5, COL6A6, COL7A1, COL8A1, COL8A2, COL9A1, COL9A2, COL9A3, COLEC10, COLEC11, COLEC12, COLQ, CTHRC1, EDA, EMID1, EMILIN1, EMILIN2, FCN1, FCN2, FCN3, GLDN, MARCO, MBL2, MSR1, OTOL1, SCARA3, SFTPA1, SFTPA2, SFTPD, WDR33